rhto: Pyruvate metabolism
Organism: Rhodotorula toruloides
52 reactions and 46 genes.

1. (S)-lactate:ferricytochrome-c 2-oxidoreductase, EC 1.1.2.3
   (S)-lactate [cytoplasm] + 2 ferricytochrome c [mitochondrion] → 2 ferrocytochrome c [mitochondrion] + pyruvate [cytoplasm]
   Genes: RHTO_05208 and RHTO_00251
   Note: Included by getModelFromHomology

2. pyruvate carboxylase, EC 6.4.1.1
   ATP + bicarbonate + pyruvate → ADP + H+ + oxaloacetate + phosphate  (cytoplasm)
   Genes: RHTO_01350 or RHTO_01732 or RHTO_02628
   Note: Included by getModelFromHomology

3. malate dehydrogenase, cytoplasmic, EC 1.1.1.37
   (S)-malate + NAD ⇌ H+ + NADH + oxaloacetate  (cytoplasm)
   Genes: RHTO_03745 or RHTO_04363
   Note: Included by getModelFromHomology

4. phosphoenolpyruvate carboxykinase, EC 4.1.1.49
   ATP + oxaloacetate → ADP + carbon dioxide + phosphoenolpyruvate  (cytoplasm)
   Genes: RHTO_07480
   Note: Included by getModelFromHomology

5. pyruvate kinase, EC 2.7.1.40
   ADP + H+ + phosphoenolpyruvate → ATP + pyruvate  (cytoplasm)
   Genes: RHTO_01610
   Note: Included by getModelFromHomology

6. acetyl-CoA synthetase nuclear, EC 6.2.1.1
   acetate + ATP + coenzyme A → acetyl-CoA + AMP + diphosphate  (nucleus)
   Genes: RHTO_08027
   Note: Included by getModelFromHomology

7. homocitrate synthase, EC 2.3.3.14
   2-oxoglutarate + acetyl-CoA + H2O → coenzyme A + H+ + homocitrate  (nucleus)
   Genes: RHTO_06979
   Note: Included by getModelFromHomology

8. aldehyde dehydrogenase (acetylaldehyde, NAD), EC 1.2.1.5
   acetaldehyde + H2O + NAD → acetate + 2 H+ + NADH  (mitochondrion)
   Genes: RHTO_02062 or RHTO_04310 or RHTO_04425 or RHTO_05838
   Note: Included by getModelFromHomology

9. acetyl-CoA synthetase, EC 6.2.1.1
   acetate + ATP + coenzyme A → acetyl-CoA + AMP + diphosphate  (mitochondrion)
   Genes: RHTO_08027
   Note: Included by getModelFromHomology

10. 2-isopropylmalate synthase, EC 2.3.3.13
   3-methyl-2-oxobutanoate + acetyl-CoA + H2O → 2-isopropylmalate + coenzyme A + H+  (mitochondrion)
   Genes: RHTO_03109
   Note: Included by getModelFromHomology

11. acetyl-CoA C-acetyltransferase, EC 2.3.1.9
   2 acetyl-CoA → acetoacetyl-CoA + coenzyme A  (mitochondrion)
   Genes: RHTO_00476 or RHTO_02048 or RHTO_02848 or RHTO_07118
   Note: Included by getModelFromHomology

12. acetyl-Coa carboxylase, EC 6.3.4.14, 6.4.1.2
   acetyl-CoA + ATP + bicarbonate → ADP + H+ + malonyl-CoA + phosphate  (mitochondrion)
   Genes: RHTO_02004
   Note: Included by getModelFromHomology

13. acetyl-CoA hydrolase, EC 3.1.2.1
   acetyl-CoA + H2O → acetate + coenzyme A + H+  (mitochondrion)
   Genes: RHTO_07106
   Note: Included by getModelFromHomology

14. succinyl-CoA:acetate CoA transferase, EC 3.1.2.1
   acetate + succinyl-CoA ⇌ acetyl-CoA + succinate  (mitochondrion)
   Genes: RHTO_07106
   Note: Included by getModelFromHomology

15. homocitrate synthase, EC 2.3.3.14
   2-oxoglutarate + acetyl-CoA + H2O → coenzyme A + H+ + homocitrate  (mitochondrion)
   Genes: RHTO_06979
   Note: Included by getModelFromHomology

16. aldehyde dehydrogenase (acetylaldehyde, NADP), EC 1.2.1.5
   acetaldehyde + H2O + NADP(+) → acetate + 2 H+ + NADPH  (mitochondrion)
   Genes: RHTO_02062 or RHTO_04310 or RHTO_04425 or RHTO_05838
   Note: Included by getModelFromHomology

17. aldehyde dehydrogenase (indole-3-acetaldehyde, NAD), EC 1.2.1.5
   H2O + indol-3-ylacetaldehyde + NAD → 2 H+ + indole-3-acetate + NADH  (mitochondrion)
   Genes: RHTO_02062 or RHTO_04310 or RHTO_04425 or RHTO_05838
   Note: Included by getModelFromHomology

18. aldehyde dehydrogenase (indole-3-acetaldehyde, NADP), EC 1.2.1.5
   H2O + indol-3-ylacetaldehyde + NADP(+) → 2 H+ + indole-3-acetate + NADPH  (mitochondrion)
   Genes: RHTO_02062 or RHTO_04310 or RHTO_04425 or RHTO_05838
   Note: Included by getModelFromHomology

19. Aminobutyraldehyde dehydrogenase, EC 1.2.1.5
   4-aminobutanal + H2O + NAD → gamma-aminobutyrate + 2 H+ + NADH  (mitochondrion)
   Genes: RHTO_02062 or RHTO_04310 or RHTO_04425 or RHTO_05838
   Note: Included by getModelFromHomology

20. fumarase, EC 4.2.1.2
   fumarate + H2O ⇌ (S)-malate  (mitochondrion)
   Genes: RHTO_05746
   Note: Included by getModelFromHomology

21. malate dehydrogenase, EC 1.1.1.37
   (S)-malate + NAD ⇌ H+ + NADH + oxaloacetate  (mitochondrion)
   Genes: RHTO_03745 or RHTO_04363
   Note: Included by getModelFromHomology

22. malic enzyme (NAD), EC 1.1.1.38
   (S)-malate + NAD → carbon dioxide + NADH + pyruvate  (mitochondrion)
   Genes: RHTO_07218
   Note: Included by getModelFromHomology

23. pyruvate dehydrogenase, EC 1.2.4.1, 1.8.1.4, 2.3.1.12
   coenzyme A + NAD + pyruvate → acetyl-CoA + carbon dioxide + NADH  (mitochondrion)
   Genes: (RHTO_07250 and RHTO_01852 and RHTO_07893 and RHTO_01754 and RHTO_03543) or RHTO_03059
   Note: Included by getModelFromHomology

24. malic enzyme (NADP), EC 1.1.1.38
   (S)-malate + NADP(+) → carbon dioxide + NADPH + pyruvate  (mitochondrion)
   Genes: RHTO_07218
   Note: Included by getModelFromHomology

25. fumarase, cytoplasmic, EC 4.2.1.2
   fumarate + H2O ⇌ (S)-malate  (cytoplasm)
   Genes: RHTO_05746
   Note: Included by getModelFromHomology

26. malic enzyme (NADP) cytoplasmic, EC 1.1.1.40
   (S)-malate + NADP(+) → carbon dioxide + NADPH + pyruvate  (cytoplasm)
   Genes: RHTO_03795

27. glycine cleavage system, EC 1.4.4.2, 1.8.1.4, 2.1.2.10
   L-glycine + NAD + THF → 5,10-methylenetetrahydrofolate + ammonium + carbon dioxide + NADH  (mitochondrion)
   Genes: RHTO_02808 and RHTO_01709 and RHTO_07893 and RHTO_06925
   Note: Included by getModelFromHomology

28. hydroxyacylglutathione hydrolase, EC 3.1.2.6
   (R)-S-lactoylglutathione + H2O → (R)-lactate + glutathione + H+  (mitochondrion)
   Genes: RHTO_00838
   Note: Included by getModelFromHomology

29. (R)-lactate:ferricytochrome-c 2-oxidoreductase, EC 1.1.2.4, 1.1.99.-
   (R)-lactate + 2 ferricytochrome c → 2 ferrocytochrome c + pyruvate  (mitochondrion)
   Genes: RHTO_02645 and RHTO_05208
   Note: Included by getModelFromHomology

30. L-lactaldehyde:NADP+ 1-oxidoreductase, EC 1.1.1.-, 1.1.1.21, 1.1.1.265, 1.1.1.283
   H+ + methylglyoxal + NADPH → (S)-lactaldehyde + NADP(+)  (cytoplasm)
   Genes: RHTO_00641 or RHTO_03406 or RHTO_03963
   Note: Included by getModelFromHomology

31. aldehyde dehydrogenase (acetaldehyde, NADP), EC 1.2.1.4
   acetaldehyde + H2O + NADP(+) → acetate + 2 H+ + NADPH  (cytoplasm)
   Genes: RHTO_04310 or RHTO_04425 or RHTO_05838
   Note: Included by getModelFromHomology

32. acetyl-CoA synthetase, EC 6.2.1.1
   acetate + ATP + coenzyme A → acetyl-CoA + AMP + diphosphate  (cytoplasm)
   Genes: RHTO_08027
   Note: Included by getModelFromHomology

33. 2-isopropylmalate synthase, EC 2.3.3.13
   3-methyl-2-oxobutanoate + acetyl-CoA + H2O → 2-isopropylmalate + coenzyme A + H+  (cytoplasm)
   Genes: RHTO_03109
   Note: Included by getModelFromHomology

34. acetyl-CoA C-acetyltransferase, EC 2.3.1.9
   2 acetyl-CoA → acetoacetyl-CoA + coenzyme A  (cytoplasm)
   Genes: RHTO_00476 or RHTO_02048 or RHTO_02848 or RHTO_07118
   Note: Included by getModelFromHomology

35. acetyl-CoA carboxylase, reaction, EC 6.3.4.14
   acetyl-CoA + ATP + bicarbonate → ADP + H+ + malonyl-CoA + phosphate  (cytoplasm)
   Genes: RHTO_02161 and RHTO_02004
   Note: Identified from homology to Yarrowia lipolytica

36. malate synthase, EC 2.3.3.9
   acetyl-CoA + glyoxylate + H2O → (S)-malate + coenzyme A + H+  (cytoplasm)
   Genes: RHTO_01459
   Note: Included by getModelFromHomology

37. phosphate acyltransferase, EC 2.3.1.8
   acetyl-CoA + phosphate ⇌ acetyl-phosphate + coenzyme A  (cytoplasm)

38. aldehyde dehydrogenase (indole-3-acetaldehyde, NADP), EC 1.2.1.4
   H2O + indol-3-ylacetaldehyde + NADP(+) → 2 H+ + indole-3-acetate + NADPH  (cytoplasm)
   Genes: RHTO_04310 or RHTO_04425 or RHTO_05838
   Note: Included by getModelFromHomology

39. malate synthase, EC 2.3.3.9
   acetyl-CoA + glyoxylate + H2O → (S)-malate + coenzyme A + H+  (peroxisome)
   Genes: RHTO_01459
   Note: Included by getModelFromHomology

40. malate dehydrogenase, peroxisomal, EC 1.1.1.37
   (S)-malate + NAD ⇌ H+ + NADH + oxaloacetate  (peroxisome)
   Genes: RHTO_03745 or RHTO_04363
   Note: Included by getModelFromHomology

41. tetrahydrofolate aminomethyltransferase, EC 1.4.4.2, 1.8.1.4, 2.1.2.10
   5,10-methenyl-THF + H2O → 5-formyltetrahydrofolic acid + H+  (mitochondrion)
   Genes: RHTO_02808 and RHTO_01709 and RHTO_07893 and RHTO_06925
   Note: Included by getModelFromHomology

42. (R)-lactate:ferricytochrome-c 2-oxidoreductase, EC 1.1.2.4, 1.1.99.-
   (R)-lactate [cytoplasm] + 2 ferricytochrome c [mitochondrion] → 2 ferrocytochrome c [mitochondrion] + pyruvate [cytoplasm]
   Genes: (RHTO_06352 and RHTO_05208) or (RHTO_05208 and RHTO_02645)
   Note: Included by getModelFromHomology

43. glycine-cleavage complex (lipoamide), EC 1.4.4.2, 1.8.1.4, 2.1.2.10
   H+ + L-glycine + lipoamide → carbon dioxide + S(8)-aminomethyldihydrolipoamide  (mitochondrion)
   Genes: RHTO_02808 and RHTO_01709 and RHTO_07893 and RHTO_06925
   Note: Included by getModelFromHomology

44. glycine-cleavage system (lipoamide), EC 1.4.4.2, 1.8.1.4, 2.1.2.10
   S(8)-aminomethyldihydrolipoamide + THF → 5,10-methylenetetrahydrofolate + ammonium + dihydrolipoamide  (mitochondrion)
   Genes: RHTO_02808 and RHTO_01709 and RHTO_07893 and RHTO_06925
   Note: Included by getModelFromHomology

45. glycine-cleavage complex (lipoamide), EC 1.2.4.2, 1.4.4.2, 1.8.1.4, 2.1.2.10, 2.3.1.61
   dihydrolipoamide + NAD → H+ + lipoamide + NADH  (mitochondrion)
   Genes: (RHTO_02312 and RHTO_07893 and RHTO_04225) or (RHTO_02312 and RHTO_07893 and RHTO_07860) or (RHTO_02808 and RHTO_01709 and RHTO_07893 and RHTO_06925) or RHTO_07860
   Note: Included by getModelFromHomology

46. oxoglutarate dehydrogenase (lipoamide), EC 1.2.4.2, 1.8.1.4, 2.3.1.61
   2-oxoglutarate + H+ + lipoamide → carbon dioxide + S(8)-succinyldihydrolipoamide  (mitochondrion)
   Genes: (RHTO_02312 and RHTO_07893 and RHTO_04225) or (RHTO_02312 and RHTO_07893 and RHTO_07860) or RHTO_07860
   Note: Included by getModelFromHomology

47. oxoglutarate dehydrogenase (dihydrolipoamide S-succinyltransferase), EC 1.2.4.2, 1.8.1.4, 2.3.1.61
   coenzyme A + S(8)-succinyldihydrolipoamide → dihydrolipoamide + succinyl-CoA  (mitochondrion)
   Genes: (RHTO_02312 and RHTO_07893 and RHTO_04225) or (RHTO_02312 and RHTO_07893 and RHTO_07860) or RHTO_07860
   Note: Included by getModelFromHomology

48. glycine-cleavage complex (lipoylprotein), EC 1.4.4.2, 1.8.1.4, 2.1.2.10
   H+ + L-glycine + lipoylprotein → carbon dioxide + S(8)-aminomethyldihydrolipoylprotein  (mitochondrion)
   Genes: RHTO_02808 and RHTO_01709 and RHTO_07893 and RHTO_06925
   Note: Included by getModelFromHomology

49. glycine-cleavage complex (lipoylprotein), EC 1.4.4.2, 1.8.1.4, 2.1.2.10
   S(8)-aminomethyldihydrolipoylprotein + THF → 5,10-methylenetetrahydrofolate + ammonium + dihydrolipoylprotein  (mitochondrion)
   Genes: RHTO_02808 and RHTO_01709 and RHTO_07893 and RHTO_06925
   Note: Included by getModelFromHomology

50. glycine-cleavage complex (lipoylprotein), EC 1.4.4.2, 1.8.1.4, 2.1.2.10
   dihydrolipoylprotein + NAD → H+ + lipoylprotein + NADH  (mitochondrion)
   Genes: RHTO_02808 and RHTO_01709 and RHTO_07893 and RHTO_06925
   Note: Included by getModelFromHomology

51. hydroxyacylglutathione hydrolase, EC 3.1.2.6
   (R)-S-lactoylglutathione + H2O → (R)-lactate + glutathione + H+  (cytoplasm)
   Genes: RHTO_00838
   Note: Included by getModelFromHomology

52. lactoylglutathione lyase, EC 4.4.1.5
   glutathione + methylglyoxal → (R)-S-lactoylglutathione  (cytoplasm)
   Genes: RHTO_02522
   Note: Included by getModelFromHomology